Compound: (3R,4R)-3-[(1S)-1-Hydroxyalkyl]-4-(hydroxymethyl)oxolan-2-one
KEGG compound C21666

## Properties
* Formula: C7H11O4R

## Reactions
* (3R,4R)-3-[(1S)-1-Hydroxyalkyl]-4-(hydroxymethyl)oxolan-2-one + NADP+ <=> (3R,4R)-3-Alkanoyl-4-(hydroxymethyl)oxolan-2-one + NADPH + H+ (R11776, EC 1.1.1.413)

## Comment
* Generic compound in reaction hierarchy

## Cross-references
* PubChem: 350078243
